Fezf2 (MGI:MGI:1859823)
GO-CAM causal activity model. Organism: Mus musculus.

Annotated activities:
- Fezf2 has DNA-binding transcription activator activity, RNA polymerase II-specific; input Ephb1 [direct assay: PMID 24997765]
- Fezf2 has DNA-binding transcription activator activity, RNA polymerase II-specific; input Slc17a7 [direct assay: PMID 24997765]
- Fezf2 has DNA-binding transcription repressor activity, RNA polymerase II-specific; input Gad1 [direct assay: PMID 24997765]
- Fezf2 has RNA polymerase II cis-regulatory region sequence-specific DNA binding [direct assay: PMID 20431123]
- Fezf2 has chromatin binding; input Gad1 [direct assay: PMID 24997765]
- Fezf2 has chromatin binding; input Slc17a7 [direct assay: PMID 24997765]
- Fezf2 acts causally upstream of or within locomotory behavior [mutant phenotype: PMID 16284245]
- Fezf2 acts causally upstream of or within neuron fate determination (results in determination of glutamatergic neuron; results in determination of motor neuron) [direct assay: PMID 24997765]
- Fezf2 acts causally upstream of or within negative regulation of transcription by RNA polymerase II [direct assay: PMID 20431123]
- Fezf2 acts causally upstream of or within forebrain anterior/posterior pattern specification [genetic interaction: PMID 16971467]
- Fezf2 acts causally upstream of or within dendrite development (occurs in cortical layer VI; occurs in pyramidal neuron) [mutant phenotype: PMID 16314561]
- Fezf2 acts causally upstream of or within telencephalon development (results in development of telencephalon) [genetic interaction: PMID 20431123]
- Fezf2 acts causally upstream of or within regulation of axon guidance (occurs in cortical layer V) [mutant phenotype: PMID 16314561]
- Fezf2 acts causally upstream of or within cerebral cortex GABAergic interneuron migration (occurs in neocortex layer; results in movement of GABAergic interneuron) [mutant phenotype: PMID 21338885]
- Fezf2 acts causally upstream of or within dendrite development (occurs in pyramidal neuron; occurs in cortical layer V) [mutant phenotype: PMID 16314561]
- Fezf2 acts causally upstream of or within dentate gyrus development (results in development of dentate gyrus) [mutant phenotype: PMID 16971467]
- Fezf2 acts causally upstream of or within cerebral cortex neuron differentiation [mutant phenotype: PMID 21338885]
- Fezf2 acts causally upstream of or within negative regulation of neuron differentiation (occurs in glutamatergic neuron) [direct assay: PMID 24997765]
- Fezf2 acts causally upstream of or within axonal fasciculation (occurs in cortical layer VI) [mutant phenotype: PMID 16284245]
- Fezf2 acts causally upstream of or within regulation of axon guidance (occurs in glutamatergic neuron) [mutant phenotype: PMID 24997765]
- Fezf2 acts causally upstream of or within regulation of axon guidance (occurs in cortical layer VI) [mutant phenotype: PMID 16284245, PMID 16314561]
- Fezf2 acts causally upstream of or within positive regulation of neuron differentiation [genetic interaction: PMID 20431123]
- Fezf2 acts causally upstream of or within forebrain development (results in development of cortical layer VI) [mutant phenotype: PMID 16284245]
- Fezf2 acts causally upstream of or within commitment of neuronal cell to specific neuron type in forebrain (occurs in cortical layer V; results in commitment to CNS neuron (sensu Vertebrata)) [mutant phenotype: PMID 21338885]
- Fezf2 acts causally upstream of or within forebrain development (results in development of cerebral cortex) [mutant phenotype: PMID 15188439]
Other statements:
- CNS neuron (sensu Vertebrata)